5-Dehydro-L-gluconate
KEGG compound C21644
Also called: 5-Keto-L-gluconate

Properties:
Formula: C6H10O7
Exact mass: 194.0427
Mol weight: 194.14

Reactions:
3-Dehydro-scyllo-inosose + H2O <=> 5-Dehydro-L-gluconate (R11771, EC 3.7.1.-)
5-Dehydro-L-gluconate <=> D-Tagaturonate (R11772, EC 5.1.-.-)

Pathways:
Inositol phosphate metabolism (map00562)
Metabolic pathways (map01100)

Cross-references:
PubChem: 346930783
